cdk5r2a (ZFIN:ZDB-GENE-050417-22)
GO-CAM causal activity model. Organism: Danio rerio.

Annotated activities:
- cdk5r2a acts causally upstream of or within embryonic retina morphogenesis in camera-type eye [mutant phenotype: PMID 18753621]
- cdk5r2a acts causally upstream of or within retina layer formation [mutant phenotype: PMID 18753621]